FAD biosynthesis in Thermococcus onnurineus (strain NA1)

Class: Cofactor biosynthesis

Sub-pathway: FAD from FMN
Step 1 of 1: FAD synthase, gene ribL (TON_1253), UniProt B6YXC8, EC 2.7.7.2
  FMN + ATP + H(+) = FAD + diphosphate [RHEA:17237]
  Cofactors: a divalent metal cation
  Evidence for the pathway: by sequence model
